Acetoacetyl-ACP (cpd11488) in ModelSEED biochemistry

formula C15H26N2O9PRS, charge -2, mass 441.0; SMILES *[NH2+][C@@H](COP(=O)([O-])OCC(C)(C)[C@@H](O)C(=O)NCCC(=O)NCCSC(=O)CC(C)=O)C(*)=O

Synonyms: Acetoacetyl-ACPs; Acetoacetyl-[acp]; Acetoacetyl-[acyl-carrier protein]; O-(S-3-oxobutanoylpantetheine-4'-phosphoryl)-L-serine residue; O-(S-3-oxobutyrylpantetheine-4'-phosphoryl)-L-serine(1-) residue; O-(S-acetoacetylpantetheine-4'-phosphoryl)-L-serine(1-) residue; an acetoacetyl-[acp]; an acetoacetyl-[acyl-carrier protein]

KEGG C05744; MetaCyc Acetoacetyl-ACP, Acetoacetyl-ACPs; ChEBI 78450; BiGG actACP

Formed in:
- NADP + (R)-3-Hydroxybutanoyl-[acyl-carrier protein] <=> NADPH + Acetoacetyl-ACP (rxn05339, EC 1.1.1.100, 2.3.1.85)
- Malonyl-acyl-carrierprotein- + Acetyl-ACP <=> CO2 + Acetoacetyl-ACP + ACP (rxn05347, EC 2.3.1.179, 2.3.1.180)
- Acetyl-CoA + Malonyl-acyl-carrierprotein- <=> CoA + CO2 + Acetoacetyl-ACP (rxn08766, EC 2.3.1.180)
- 2 Malonyl-acyl-carrierprotein- <=> 2 CO2 + Acetoacetyl-ACP + ACP (rxn22820, EC 2.3.1.-)
- Malonyl-acyl-carrierprotein- + Acetyl-ACP <=> CO2 + Acetoacetyl-ACP + All-ACPs (rxn27545, EC 2.3.1.41)
Consumed in:
- NADPH + Acetoacetyl-ACP <=> NADP + (R)-3-Hydroxyacyl-[acyl-carrier protein] (rxn07994, EC 1.1.1.100)
- 12 NADPH + 12 H+ + Acetoacetyl-ACP + 5 Malonyl-acyl-carrierprotein- <=> 6 H2O + 12 NADP + 5 CO2 + Myristoyl-ACP + 5 ACP (rxn10097)
- 10 NADPH + 10 H+ + Acetoacetyl-ACP + 4 Malonyl-acyl-carrierprotein- <=> 5 H2O + 10 NADP + 4 CO2 + Dodecanoyl-ACP + 4 ACP (rxn10098)
- 14 NADPH + 13 H+ + Acetoacetyl-ACP + 6 Malonyl-acyl-carrierprotein- <=> 7 H2O + 14 NADP + 6 CO2 + 6 ACP + Palmitoyl-ACP (rxn10099)
- 15 NADPH + 14 H+ + Acetoacetyl-ACP + 7 Malonyl-acyl-carrierprotein- <=> 8 H2O + 15 NADP + 7 CO2 + 7 ACP + Octadecenoyl-ACP (rxn10101)
- 11 NADPH + 10 H+ + Acetoacetyl-ACP + 5 Malonyl-acyl-carrierprotein- <=> 6 H2O + 11 NADP + 5 CO2 + 5 ACP + Tetradecenoyl-ACP (rxn10102)
- 13 NADPH + 12 H+ + Acetoacetyl-ACP + 6 Malonyl-acyl-carrierprotein- <=> 7 H2O + 13 NADP + 6 CO2 + 6 ACP + Hexadecenoyl-ACP (rxn10103)
- 16 NADPH + 15 H+ + Acetoacetyl-ACP + 7 Malonyl-acyl-carrierprotein- <=> 8 H2O + 16 NADP + 7 CO2 + 7 ACP + Octadecanoyl-ACP (rxn10954)
- NADPH + H+ + Acetoacetyl-ACP <=> NADP + 3-hydroxybutanoyl-acp (rxn12938)
- NADPH + H+ + Acetoacetyl-ACP <=> NADP + Beta-3-hydroxybutyryl-ACPs (rxn25637, EC 1.1.1.100)
- 14 NADPH + 13 H+ + Acetoacetyl-ACP + 7 Malonyl-acyl-carrierprotein- <=> 8 H2O + 14 NADP + 7 CO2 + 7 ACP + Octadecynoyl-ACP (rxn30458)
- 12 NADPH + 19 H+ + Acetoacetyl-ACP + 7 Malonyl-acyl-carrierprotein- <=> 8 H2O + 12 NADP + 7 CO2 + 7 ACP + Octadecatetraenoyl-ACP (n-C18:4ACP) (rxn30459)
- ATP + L-Tryptophan + Acetoacetyl-ACP <=> PPi + AMP + 2 H+ + ACP + alpha-acetyl-gamma-(beta-indolyl)methyltetramate (rxn46796)